Curated chemical-gene interactions, Comparative Toxicogenomics Database
Organism: organism not stated

Interactions in context:
- the compound binds to and results in decreased activity of ADORA2A protein (PMID 19416678)

Compound: 2-n-butyl-9-methyl-8-(1,2,3)triazol-2-yl-9H-purin-6-ylamine (MeSH C506291)
